Pathway figure: Integrative overview of the metabolic alteration based on the assigned metabolites occurring under ZnO-NP stress in S
Paper: Zinc oxide nanoparticles impose metabolic toxicity by de-regulating proteome and metabolome in Saccharomyces cerevisiae. Piyoosh Kumar Babele. Toxicol Rep. 2019;6:64-73. PMC6297892, F5
Automatic matches of the figure's words to Homo sapiens gene names (unchecked): MFAP1, BRAP, NT5C2

Caption: Integrative overview of the metabolic alteration based on the assigned metabolites occurring under ZnO-NP stress in S. cerevisiae. Amino acids, nucleotide and carbohydrate metabolic pathways are highlighted in blue, red and black colours respectively. The metabolic scheme was based on information gathered in the KEGG pathway database (http://www.genome.jp/kegg/pathway.html) and in yeast biochemical pathway database (http://pathway.yeastgenome.org/).
